CIZ1: innate immunity interactions
Curated in InnateDB. Organism: Homo sapiens.

- BMI1 interacts with CIZ1 (physical association). coimmunoprecipitation, epithelial cell, prostate gland, PMID 24457600; affinity chromatography technology, PMID 24457600